Pathway figure: Networks top-ranked by Ingenuity Pathway analysis after knockdown of LSR2 (A-B)
Paper: Increased cell motility and invasion upon knockdown of lipolysis stimulated lipoprotein receptor (LSR) in SW780 bladder cancer cells. Malene Herbsleb, et al. BMC Med Genomics. 2008;1:31-31. PMC2492871, Figure 6
Candidate Homo sapiens genes, from OCR of the figure and alias matching: PRG1, SERPINE2, FLNA, SPINK1, AR, ADAM19

Caption: Networks top-ranked by Ingenuity Pathway analysis after knockdown of LSR2 (A-B). Coloured genes are upregulated (yellow) or downregulated (blue) more than 2-fold. "Focus genes" (bold) were defined as genes with a mean log ratio of ≥ |1| compared to mock transfected cells. The horizontal lines separate different cellular compartments.
